# TLE1
Type: protein
Organism: Homo sapiens
Identifier: Q04724
Protein name: Transducin-like enhancer protein 1

Targets:
- TLE1 up-regulates the activity of SIX3 by binding. PMID 12441302
- TLE1 up-regulates the activity of SIX6 by binding. PMID 12441302
- TLE1 down-regulates the activity of LEF1 by binding. PMID 19460168